Reaction: CO2 + (S)-2-ethyl-2-hydroxy-3-oxobutanoate = 2-oxobutanoate + H(+) + pyruvate
Mass and charge balanced.
Compounds:
- CO2 (MNXM13; chebi:16526), CO2, charge 0, SMILES O=C=O
- (S)-2-ethyl-2-hydroxy-3-oxobutanoate (MNXM726902; chebi:49256), C6H9O4, charge -1, SMILES CC[C@](O)(C(C)=O)C(=O)[O-]
- 2-oxobutanoate (MNXM159; chebi:16763), C4H5O3, charge -1, SMILES CCC(=O)C(=O)[O-]
- H(+) (MNXM1; mnx:PROTON), H, charge 1, SMILES [H+]
- pyruvate (MNXM23; chebi:15361), C3H3O3, charge -1, SMILES CC(=O)C(=O)[O-]

The same reaction in each source database:
- BiGG: (S)-2-Aceto-2-hydroxybutanoate + CO2 CO2 = 2-Oxobutanoate + H+ + Pyruvate
- KEGG: Pyruvate + 2-Oxobutanoate <=> (S)-2-Aceto-2-hydroxybutanoate + CO2
- MetaCyc: H+ + pyruvate + 2-oxobutanoate => (S)-2-aceto-2-hydroxybutanoate + CO2
- Rhea: 2-oxobutanoate + pyruvate + H(+) = (S)-2-ethyl-2-hydroxy-3-oxobutanoate + CO2
- SABIO-RK: Pyruvate + 2-Oxobutyrate = CO2 + (S)-2-Aceto-2-hydroxybutanoate
- ModelSEED: Pyruvate + H+ + 2-Oxobutyrate = CO2 + 2-Aceto-2-hydroxybutanoate
- VMH: h + Pyruvate + 2-Oxobutanoate => Carbon dioxide + (S)-2-Aceto-2-hydroxybutanoate

Names: 2-aceto-2-hydroxybutanoate synthase; 2 aceto 2 hydroxybutanoate synthase mitochondrial; Pyruvate:2-oxobutanoate acetaldehydetransferase (decarboxylating); pyruvate:2-oxobutanoate acetaldehydetransferase (decarboxylating); 2-aceto-2-hydroxy-butyrate synthase; Acetolactate synthase; R08648; ACETOOHBUTSYN-RXN.c; ACETOOHBUTSYN-RXN.d; 2-aceto-2-hydroxybutanoate synthase, mitochondrial; ACHBSm; acetolactate synthase
EC numbers: 2.2.1.6 (acetolactate synthase)
Source identifiers: BiGG ACHBS, BiGG ACHBSm, BiGG POXAAT_h, KEGG R08648, MetaCyc ACETOOHBUTSYN-RXN, Rhea 27654, SABIO-RK 6688, ModelSEED rxn08043, ModelSEED rxn19030, ModelSEED rxn27667, ModelSEED rxn30333, VMH ACHBS
MetaNetX MNXR151587
